Possible Homo sapiens genes, matched automatically to the figure's text: TNF, SHARPIN, CYLD, TRADD, SPATA2, TRAF2, AKT1, AKT3, TBK1, RIPK1, MLKL, TMOD3, SPHKAP, CCAR1, RPS6KB1, LIMCH1, EXOC4, RELB, STAT3

Caption: The left‐hand side indicates many (but not all) of the known interactions, modifications and outcomes following binding of TNF to its receptor and includes the new player identified by Wagner et al (), SPATA2 (red). On the right‐hand side are novel, in the context of TNF signalling, modifications resulting from TNF signalling discovered by the same group. In addition to the modifications highlighted in the paper we have selected some additional ones based on the fact that they are high at 5 & 15 min following TNF stimulation in both replicates (Wagner et al, ) and score low in the CRAPome database (Mellacheruvu et al, ).
Paper: SPATA2 – Keeping the TNF signal short and sweet. Rebecca Feltham, et al. EMBO J. 2016 Sep 1;35(17):1848-1850. PMC5007556, F1
Pathway figure: SPATA2 – Keeping the TNF signal short and sweet
